Caption: Immunosenescence in RTIs. Age-related innate immunity dysfunction: Neutrophils. Exhibit impaired phagocytosis and opsonization. DCs. Show reduced infection response capacity and impaired priming of CD4⁺/CD8⁺ T cells. NK cells. Aging leads to decreased NK cell numbers and function, with a shift toward more immature and fewer fully mature NK cells. Aging also reshapes NK cell subsets, reducing early high‑function subsets while increasing late low‑cytotoxic subsets. Aging upregulates inflammation‑related genes and downregulates antiviral‑related genes in NK cells. Age‑related changes also impaired ability to clear pathogens of NK cells. Monocytes/macrophages. Exhibit impaired antigen presentation, dysfunctional phagocytosis, and excessive inflammatory responses. Senescent macrophages show abnormal activation of the cGAS/STING pathway and NLRP3 inflammasome, contributing to increased susceptibility to influenza A and SARS-CoV-2 infections with severe clinical outcomes. Age-related adaptive immunity dysfunction: T cells. Display reduced TCR diversity and T cell subset imbalance. Expanded Treg populations suppress effector T cells, fostering an immunosuppressive microenvironment. B cells. Exhibit age-related defects in CSR and SHM, impaired differentiation of memory B cells to plasmablasts/ASCs, expansion of pro-inflammatory double negative B cells, contracted B cell repertoires, defects in IgM B-cell proliferation, diminished antibody production and protective capacity, and epigenetic modifications. DCs dendritic cells, CD cluster of differentiation, NK natural killer, cGAS cyclic GMP-AMP synthase, STING stimulator of interferon genes, NLRP3 NLR family pyrin domain containing 3, SARS-CoV-2 severe acute respiratory syndrome coronavirus 2, TCR T cell receptor, Treg regulatory T cell, CSR class switch recombination, SHM somatic hypermutation, ASCs antibody-secreting cells, IgM immunoglobulin M
Paper: Targeting immunosenescence in lung diseases: mechanistic insights and clinical interventions. Yin Zhang, et al. BMC Med. 2026;24(NA). PMC13181960, F6
Pathway figure: Immunosenescence in RTIs
